Curated chemical-gene interactions, Comparative Toxicogenomics Database
Organism: Homo sapiens

Interactions in context:
- the compound binds to and results in increased activity of [GABRA1 protein binds to GABRB3 protein binds to GABRG2 protein] (PMID 8632757)
- the compound binds to and results in increased activity of [GABRA6 protein binds to GABRB3 protein binds to GABRG2 protein] (PMID 8632757)

Compound: bretazenil (MeSH C054626)
